HBP (cpd29096) in ModelSEED biochemistry

formula C6H14O12P2, charge 0, mass 340.117

Synonyms: hamamelose-21,5-bisphosphate

Formed in:
- 4 H+ + beta-D-Fructose 1,6-bisphosphate <=> HBP (rxn28903)
Consumed in:
- 2 H2O + HBP <=> 2 Phosphate + 4 H+ + hamamelose (rxn28904)